Complex: LDLR-PCSK9 complex
Organism: Homo sapiens
Complex Portal accession: CPX-128
Also called: PCSK9-LDLR complex
Assembly: Heterotrimer

The formation of the LDLR-PCSK9 complex at neutral pH prevents a conformational change and normal recycling of the low density lipoprotein receptor LDLR following receptor internalization, instead directing LDLR to lysosomal degradation. This results in an increase in levels of low-density lipoprotein cholesterol in peripheral blood

Properties: After auto-cleavage of PCSK9 at 152Gln, its pro-domain (Pro) remains tightly associated with its subtilisin-like catalytic domain (Cat) and both are bound to LDLR.

Gene Ontology: PCSK9-LDLR complex (GO:1990666); negative regulation of low-density lipoprotein particle clearance (GO:0010989); negative regulation of receptor recycling (GO:0001920); receptor inhibitor activity (GO:0030547)

Components:
- LDLR (Low-density lipoprotein receptor, UniProt P01130), 1 copy
- PCSK9 processed chain (Proprotein convertase subtilisin/kexin type 9, UniProt Q8NBP7-PRO_0000027120), 1 copy
- PCSK9 processed chain (Proprotein convertase subtilisin/kexin type 9, UniProt Q8NBP7-PRO_0000027121), 1 copy

Disease: PCSK9 mutations associated with familial hypercholesterolemia (FH3) are probably gain-of-function mutations (e.g. Asp-374-Tyr in the PCSK9's subtilisin-like catalytic domain) leading to increased affinity of PCSK9 towards LDLR and increased plasma LDL levels. In contrast, PCSK9 loss-of-function mutations result in increased LDLR levels and hypocholesterolaemia.
PDB structures: 2w2p, 2w2q, 2w2o, 2w2m, 3bps, 3gcw, 4ne9, 2w2n, 3p5c, 3p5b, 3m0c, 3gcx
Evidence: physical interaction evidence used in manual assertion (ECO:0000353); intact:EBI-7539337
References: PMID 24440079, PMID 17452316, PMID 22081141, PMID 18250299